EC 2.1.1.303: 2,7-dihydroxy-5-methyl-1-naphthoate 7-O-methyltransferase

Reaction catalysed:
- 2,7-dihydroxy-5-methyl-1-naphthoate + S-adenosyl-L-methionine = 2-hydroxy-7-methoxy-5-methyl-1-naphthoate + S-adenosyl-L-homocysteine + H(+)
Other names: neocarzinostatin O-methyltransferase
Comments:
- The enzyme from the bacterium Streptomyces carzinostaticus is involved in the biosynthesis of 2-hydroxy-7-methoxy-5-methyl-1-naphthoate.
- This compound is part of the enediyne chromophore of the antitumor antibiotic neocarzinostatin.
- In vivo the enzyme catalyzes the regiospecific methylation at the 7-hydroxy group of its native substrate 2,7-dihydroxy-5-methyl-1-naphthoate.
- In vitro it also recognizes other dihydroxynaphthoic acids and catalyzes their regiospecific O-methylation.
Class: Transferases (EC 2.-.-.-) > Transferring one-carbon groups (EC 2.1.-.-) > Methyltransferases (EC 2.1.1.-)
Rhea reactions: 2,7-dihydroxy-5-methyl-1-naphthoate + S-adenosyl-L-methionine = 2-hydroxy-7-methoxy-5-methyl-1-naphthoate + S-adenosyl-L-homocysteine + H(+) (RHEA:41536)
Pathways recorded on its proteins:
- Antibiotic biosynthesis (1)

Swiss-Prot proteins (1 in 1 organisms):
- Streptomyces carzinostaticus: ncsB1 (Q84HC8)
